Left side:
- prostaglandin G2 [prostaglandin G2(1−)]: CHEBI:82629; formula C20H31O6, charge -1; SMILES CCCCC[C@@H](/C=C/[C@@H]1[C@@H](C/C=C\CCCC(=O)[O-])[C@@H]2C[C@H]1OO2)OO
Right side:
- (15S)-15-hydroperoxy-prostaglandin E2 [(15S)-15-hydroperoxy-prostaglandin E2(1−)]: CHEBI:152564; formula C20H31O6, charge -1; SMILES CCCCC[C@@H](/C=C/[C@H]1[C@H](O)CC(=O)[C@@H]1C/C=C\CCCC(=O)[O-])OO
Reaction SMILES (left to right): CCCCC[C@@H](/C=C/[C@@H]1[C@@H](C/C=C\CCCC(=O)[O-])[C@@H]2C[C@H]1OO2)OO>>CCCCC[C@@H](/C=C/[C@H]1[C@H](O)CC(=O)[C@@H]1C/C=C\CCCC(=O)[O-])OO
Status: approved, chemically balanced.

Enzymes curated in Swiss-Prot (7 proteins, 7 organisms):
- Homo sapiens (Human): PTGES, Prostaglandin E synthase (O14684; physiological direction left-to-right; experimental; PMID:12672824)
- Bos taurus (Bovine): PTGES, Prostaglandin E synthase (Q95L14; physiological direction left-to-right; by similarity)
- Canis lupus familiaris (Dog) (Canis familiaris): PTGES, Prostaglandin E synthase (A0SYQ0; physiological direction left-to-right; by similarity)
- Equus caballus (Horse): PTGES, Prostaglandin E synthase (Q8HZJ2; physiological direction left-to-right; by similarity)
- Macaca fascicularis (Crab-eating macaque) (Cynomolgus monkey): PTGES, Prostaglandin E synthase (Q6PWL6; physiological direction left-to-right; by similarity)
- Mus musculus (Mouse): Ptges, Prostaglandin E synthase (Q9JM51; physiological direction left-to-right; by similarity)
- Rattus norvegicus (Rat): Ptges, Prostaglandin E synthase (Q9JHF3; physiological direction left-to-right; by similarity)

Literature: PMID:12672824

These participants make up RHEA:64364: prostaglandin G2 = (15S)-15-hydroperoxy-prostaglandin E2
